The Silicon Transporter (Sit) Family (TC 2.A.32)
================================================

Transporter Classification Database family. Class 2: Electrochemical Potential-driven Transporters; subclass 2.A: Porters (uniporters, symporters, antiporters).

Marine diatoms such as Cylindrotheca fusiformis encode at least six silicon transport protein homologues which exhibit similar sizes (about 550 aas) and topologies (ten - twelve putative transmembrane α-helical spanners (TMSs)). The six homologues exhibit greater than 80% sequence identity with each other and therefore comprise a coherent family of closely related proteins. The six recognized SIT family members exhibit insufficient sequence similarity with other proteins in the databases to suggest homology. One characterized member of the family (Sit1) functions in the energy-dependent uptake of either silicic acid [Si(OH)4] or Silicate [Si(OH)3O-] by a Na+ symport mechanism. The system is found in marine diatoms which make their 'glass houses' out of silicon. Homologues of Sit1 are expressed at different levels and in different patterns. Multiple Sit1 homologues are found in all diatoms tested. Individual transporters probably play specific roles in silicon uptake. Thamatrakoln and Hildebrand (2005) have reviewed the evidence then available concerning SIT family members. Members of the SIT family have been identified in plants, siliceous sponges and choanoflagellates (Marron et al. 2016).

Diatoms are a group of algae that produce intricate silicified cell walls (frustules). The complex process of silicification involves a set of transport proteins that actively transport the soluble precursor of biosilica, dissolved silicic acid. Full-length silicic acid transporters are found widely across the diatoms while homologous shorter proteins have now been identified in a range of other organisms. It appears that modern silicic acid transporters arose from the union of such partial sequences. Knight et al. 2022 presented a computational study of the silicic acid transporters and related transporter-like sequences to help understand the structures, functions and evolution of these porters. The AlphaFold software predicts that all of the protein sequences studied here share a common fold in the membrane domain which is entirely different from the predicted folds of non-homologous silicic acid transporters from plants. Substrate docking revealed how conserved polar residues could interact with silicic acid at a central solvent-accessible binding site, consistent with an alternating access mechanism of transport.

The generalized transport reaction is:

Silicate (out) + nNa+ (out) Silicate (in) + nNa+ (in)